A compound

[Properties]
- Formula: C10H17N5O17P4
- Exact mass: 602.9570
- Mol weight: 603.16

[Reactions]
- this compound + H2O <=> GDP + Diphosphate (R00336, EC 3.1.7.2)
- Guanosine 3'-diphosphate 5'-triphosphate + H2O <=> this compound + Orthophosphate (R03409, EC 3.6.1.11, 3.6.1.40)

[Pathways]
- Purine metabolism (map00230)
- Metabolic pathways (map01100)
- Biofilm formation - Escherichia coli (map02026)

Name of this compound: Guanosine 3',5'-bis(diphosphate)
KEGG compound C01228
Also called: Guanosine 3'-diphosphate 5'-diphosphate; Guanosine 5'-diphosphate,3'-diphosphate

[Cross-references]
- PubChem: 4450
- ChEBI: 17633
- PDB-CCD: G4P[PDBj]
- J-GLOBAL: J40.058K
